OptFlux repository model Nmb_iTM560: Arginine and proline metabolism
Organism: an organism that the file does not name
20 reactions and 22 genes.
The model file names no subsystems; reactions are grouped by the subsystem or pathway that their identifiers have in BiGG, VMH, KEGG or MetaCyc, so a group may be only a fragment of its pathway.

- N2-Acetyl-L-ornithine + 2-Oxoglutarate <-> N-Acetyl-L-glutamate 5-semialdehyde + L-Glutamate in the cytosol. Acetylornithine transaminase (EC 2.6.1.11), encoded by NMB1371.
- N-Acetyl-L-glutamate 5-semialdehyde + Nicotinamide adenine dinucleotide phosphate + Phosphate <-> N-Acetyl-L-glutamyl 5-phosphate + H+ + Nicotinamide adenine dinucleotide phosphate - reduced in the cytosol. N-acetyl-g-glutamyl-phosphate reductase (EC 1.2.1.38), encoded by NMB1787.
- Acetyl-CoA + L-Glutamate -> N-Acetyl-L-glutamate + Coenzyme A + H+ in the cytosol. N-acetylglutamate synthase (EC 2.3.1.1), encoded by NMB1876.
- N-Acetyl-L-glutamate + ATP C10H12N5O13P3 -> N-Acetyl-L-glutamyl 5-phosphate + ADP C10H12N5O10P2 in the cytosol. Acetylglutamate kinase (EC 2.7.2.8), encoded by NMB1074.
- N2-Acetyl-L-ornithine + L-Glutamate -> N-Acetyl-L-glutamate + Ornithine in the cytosol. Acetylornithine deacetylase (EC 3.5.1.14, 3.5.1.16), encoded by NMB1530.
- Carbamoyl phosphate + Ornithine <-> L-Citrulline + H+ + Phosphate in the cytosol. Ornithine carbamoyltransferase (EC 2.1.3.3), encoded by NMB1573.
- L-Aspartate + ATP C10H12N5O13P3 + L-Citrulline -> AMP C10H12N5O7P + N(omega)-(L-Arginino)succinate + H+ + Diphosphate in the cytosol. Argininosuccinate synthase (EC 6.3.4.5), encoded by NMB2129 or NMB2005.
- N(omega)-(L-Arginino)succinate <-> L-Arginine + Fumarate in the cytosol. Argininosuccinate lyase (EC 4.3.2.1), encoded by NMB0637.
- L-Arginine + H+ + 1e-07 Pyridoxal 5'-phosphate -> Agmatine + CO2 in the cytosol. Arginine decarboxylase (EC 4.1.1.19), encoded by NMB0468.
- Agmatine + H2O -> Putrescine + Urea CH4N2O in the cytosol. Agmatinase (EC 3.5.3.11), encoded by NMB0469.
- S-Adenosylmethioninamine + Putrescine -> 5-Methylthioadenosine + H+ + Spermidine in the cytosol. Spermidine synthase (EC 2.5.1.16), encoded by NMB0869 or NMB0240.
- 5-Methylthioadenosine + H2O -> 5-Methylthio-D-ribose + Adenine in the cytosol. Methylthioadenosine nucleosidase (EC 3.2.2.16, 3.2.2.9), encoded by NMB0767.
- ATP C10H12N5O13P3 + L-Glutamate -> ADP C10H12N5O10P2 + L-Glutamate 5-phosphate in the cytosol. Glutamate 5-kinase (EC 2.7.2.11), encoded by NMB1069.
- L-Glutamate 5-phosphate + H+ + Nicotinamide adenine dinucleotide phosphate - reduced -> L-Glutamate 5-semialdehyde + Nicotinamide adenine dinucleotide phosphate + Phosphate in the cytosol. Glutamate-5-semialdehyde dehydrogenase (EC 1.2.1.41), encoded by NMB1068.
- L-Glutamate 5-semialdehyde -> 1-Pyrroline-5-carboxylate + H2O + H+ in the cytosol. L-glutamate 5-semialdehyde dehydratase (spontaneous), encoded by Sgene.
- 1-Pyrroline-5-carboxylate + 2 H2O + Nicotinamide adenine dinucleotide -> L-Glutamate + H+ + Nicotinamide adenine dinucleotide - reduced in the cytosol. 1-pyrroline-5-carboxylate dehydrogenase (EC 1.2.1.88, 1.5.1.12), encoded by NMB0401.
- 1-Pyrroline-5-carboxylate + 2 H+ + Nicotinamide adenine dinucleotide phosphate - reduced <-> Nicotinamide adenine dinucleotide phosphate + L-Proline in the cytosol. Pyrroline-5-carboxylate reductase (EC 1.5.1.2), encoded by NMB0055.
- Flavin adenine dinucleotide oxidized + L-Proline -> 1-Pyrroline-5-carboxylate + Flavin adenine dinucleotide reduced + H+ in the cytosol. Proline dehydrogenase (EC 1.5.-.-, 1.5.99.8), encoded by NMB0401.
- 2 ATP C10H12N5O13P3 + L-Glutamine + H2O + Bicarbonate -> 2 ADP C10H12N5O10P2 + Carbamoyl phosphate + L-Glutamate + 2 H+ + Phosphate in the cytosol. Carbamoyl-phosphate synthase (glutamine-hydrolysing) (EC 6.3.5.5), encoded by NMB1849 and NMB1855.
- H2O + Nicotinamide adenine dinucleotide phosphate + Succinic semialdehyde <-> 2 H+ + Nicotinamide adenine dinucleotide phosphate - reduced + Succinate in the cytosol. Succinate-semialdehyde dehydrogenase (NADP) (EC 1.2.1.16, 1.2.1.79), encoded by NMB1488.

Genes: NMB1074, NMB1876, NMB1530, NMB1371, NMB0469, NMB1787, NMB0468, NMB0637, NMB2129, NMB2005, NMB1849, NMB1855, Sgene, NMB1068, NMB1069, NMB0767, NMB1573, NMB0401, NMB0055, NMB0869, NMB0240, NMB1488